L-methionine biosynthesis via de novo pathway in Chlorobium chlorochromatii (strain CaD3)

Class: Amino-acid biosynthesis

Sub-pathway: O-acetyl-L-homoserine from L-homoserine
Step 1 of 1: Homoserine O-acetyltransferase, gene metXA (Cag_1206), UniProt Q3ARA7, EC 2.3.1.31
  L-homoserine + acetyl-CoA = O-acetyl-L-homoserine + CoA [RHEA:13701]
  Location: Cytoplasm
  Function: Transfers an acetyl group from acetyl-CoA to L-homoserine, forming acetyl-L-homoserine.
  Evidence for the pathway: by sequence model
